A biosynthetic gene cluster
Organism: Thalassospira sp. CNJ-328 (NCBI taxon 1283305)
Biosynthetic class: NRPS, Type I
Locus: KC181864.1
Annotation: completeness unknown, quality questionable.

Genes, in cluster order
- ttcA (AGC65513.1; 2126 aa, + strand): TtcA. predicted role: biosynthetic; domain order Condensation_Starter - AMP-binding - PP-binding - PKS_KS(Hybrid-KS) - PKS_AT - PCP
- ttcB (AGC65514.1; 5186 aa, + strand): TtcB. predicted role: biosynthetic; domain order Condensation_LCL - AMP-binding - PCP - Condensation_LCL - AMP-binding - PCP - PKS_KS(Hybrid-KS) - PKS_KR - PCP - PCP - Condensation_LCL - AMP-binding - PCP - Condensation_LCL
- ttcC (AGC65515.1; 1174 aa, + strand): TtcC. predicted role: biosynthetic, additional; domain order AMP-binding - PCP - Thioesterase

References: doi:10.1101/560987

This cluster makes thalassospiramide A (MIBiG BGC0001876).

Compounds
- thalassospiramide A